Nucleoside + Deoxynucleoside 5'-phosphate <=> Deoxynucleoside + Nucleoside 3'-phosphate
KEGG reaction R05304

## Equation
Nucleoside + Deoxynucleoside 5'-phosphate <=> Deoxynucleoside + Nucleoside 3'-phosphate

## Compounds
- Deoxynucleoside 5'-phosphate (C00676, C5H10O6PR)
- Nucleoside (C00801, C5H9O4R)
- Deoxynucleoside (C02269, C5H9O3R)
- Nucleoside 3'-phosphate (C03419, C5H10O7PR)

## Substrate-product pairs
- Deoxynucleoside 5'-phosphate / Deoxynucleoside (RC00017)
- Nucleoside / Nucleoside 3'-phosphate (RC00078)

## Enzymes
- nucleoside phosphotransferase (EC 2.7.1.77)
